PKP3 (Homo sapiens): relations recorded in PhosphoSitePlus

PKP3 has its phosphorylation controlled by SRC [PMID 15951569, 17016520, 17389395, 18180459, 19534553, 20007894 and 8 more].